Text mining of the figure suggests these Homo sapiens genes: ATR, ANTXR1, MMAB, SERPINA2, CHEK1, WARS1

Caption: ATR or CHK1 inhibition enhances chemosensitivity in acute myeloid leukemia. Cancer cells are characterized by a range of molecular defects (oncogene expression) leading to hyperproliferative capacities associated with increase in replicative stress resulting from fork stalling, collapse, and genomic instability. Beside this, DNA antimetabolite drugs extensively used in clinical therapies are also strong replicative stress inducers. (A) Cancer cells, including AML cells, have been selected or have adapted to replication stress through increased expression and activation of key mediators of DNA replicative stress response: Ataxia Telangiectasia-Mutated and Rad3-related kinase (ATR) and checkpoint kinase 1 (CHK1), essential for the maintenance of cell viability by controlling DNA repair, cell cycle checkpoint, DNA replication, apoptotic process, and mitotic entry. (B) Alternatives therapies could be developed in AML to bypass the selected advantage of cancer cells by inhibiting the activity of these kinases. Targeting the replicative stress response could render cells more vulnerable to conventional therapy as it decreases the strength of cell cycle checkpoints and perturbs DNA replication process. Thus cells are more prone to enter into mitosis with massive DNA damage, under-replicated DNA and undergo a process called “mitotic catastrophy” that leads to apoptosis.
Paper: Targeting ATR/CHK1 pathway in acute myeloid leukemia to overcome chemoresistance. Laure David, et al. Mol Cell Oncol. 2017;4(5):e1289293. PMC5644474, F1
Pathway figure: ATR or CHK1 inhibition enhances chemosensitivity in acute myeloid leukemia
